Representation of the putative pathways for LPS biosynthesis in the iVM679 P
Metabolic Network Model of a Human Oral Pathogen  . Varun Mazumdar, et al. J Bacteriol. 2009 Jan;191(1):74-90. PMC2612419, F7

Representation of the putative pathways for LPS biosynthesis in the iVM679 P. gingivalis model, with layout automatically generated by using GraphViz (see Materials and Methods). Gray nodes denote metabolites; red and yellow nodes represent reactions. The red nodes denote reactions that have been linked to specific reactions. Yellow nodes represent reactions that are putative and that were manually added in order to make all three specific lipid A molecules. The UDPG4E reaction is linked to the galE gene, producing a UDP-glucose 4-epimerase. The galE mutants are known to have modified lipid A molecules (). The pathway culminates in the production of lps_PG1, lps_PG2, and lps_PG3 molecules, which refer to the PG1690, PG1450, and PG1435 lipid A structures, respectively.

Automatic matches of the figure's words to Homo sapiens gene names (unchecked): ACACA, ACACB, GALC, GALK1
